SynGO synapse annotation of Eif2s3x
GO-CAM causal activity model. Organism: Mus musculus.
Rationale: The protein co-purifies with post-synaptic densities in a purification scheme starting from juvenile mouse hippocampus, and is identified by mass spectrometry. - The protein is listed in Sup.Table S12 tab "other fractions". 19/09/2018 Pim - Protein mentioned on row 2910 of Suppl.Table.12. Experimental description: "juvenile mouse hippocampus"
Gene products: Eif2s3x

Annotated activities:
1. activity of Eif2s3x [PMID 25211037]
   occurs in: synapse (part of hippocampal formation) [PMID 25211037]